A compound

Properties
* Formula: C16H28O
* Exact mass: 236.214
* Mol weight: 236.3929

This compound is Bombykal.
KEGG compound C20128
Also called: (Z,E)-10,12-Hexadecadienal

Cross-references
* CAS: 63024-98-6
* PubChem: 135626588
* ChEBI: 181367
* PDB-CCD: B7M[PDBj]
